Reaction: H(+) [side 1] + ADP [side 1] + chromate [side 1] + phosphate [side 1] = ATP [side 1] + chromate [side 2] + H2O [side 1]
Mass and charge balanced. Transport between compartments.
Compounds:
- H(+) (MNXM1; mnx:PROTON), H, charge 1, SMILES [H+]
- ADP (MNXM40333; chebi:456216), C10H12N5O10P2, charge -3, SMILES NC1=NC=NC2=C1N=CN2[C@@H]1O[C@H](COP(=O)([O-])OP(=O)([O-])[O-])[C@@H](O)[C@H]1O
- chromate (MNXM736620; chebi:35404), CrO4, charge -2, SMILES O=[Cr](=O)([O-])[O-]
- phosphate (MNXM9; chebi:43474), HO4P, charge -2, SMILES [H]OP(=O)([O-])[O-]
- ATP (MNXM3; chebi:30616), C10H12N5O13P3, charge -4, SMILES NC1=NC=NC2=C1N=CN2[C@@H]1O[C@H](COP(=O)([O-])OP(=O)([O-])OP(=O)([O-])[O-])[C@@H](O)[C@H]1O
- H2O (WATER; mnx:WATER), H2O, charge 0, SMILES [H]O[H]

The same reaction in each source database:
- BiGG: ADP C10H12N5O10P2 [cytosol] + H+ [cytosol] + Phosphate [cytosol] + Chromate [cytosol] = ATP C10H12N5O13P3 [cytosol] + H2O H2O [cytosol] + Chromate [periplasm]

Names: Chromate transport via ABC system (periplasm)

Source identifiers: BiGG CRO4abcpp
MetaNetX MNXR96912
